Reaction: 1,2-Diacyl-sn-glycerol(16:0/16:1(9Z)) + Phosphatidylcholine(22:6(4Z,7Z,10Z,13Z,16Z,19Z)/18:3(6Z,9Z,12Z)) = 1-22:6(4Z,7Z,10Z,13Z,16Z,19Z)-2-lysophosphatidylcholine + Triacylglycerol (16:0/16:1(9Z)/18:3(6Z,9Z,12Z))
Not balanced or not checked.

The same reaction in each source database:
- BiGG: 1-22:6(4Z,7Z,10Z,13Z,16Z,19Z)-2-lysophosphatidylcholine + Triacylglycerol (16:0/16:1(9Z)/18:3(6Z,9Z,12Z)) = 1,2-Diacyl-sn-glycerol(16:0/16:1(9Z)) + Phosphatidylcholine(22:6(4Z,7Z,10Z,13Z,16Z,19Z)/18:3(6Z,9Z,12Z))

Names: Phospholipid: diacylglycerol acyltransferase (16:0/16:1(9Z)/18:3(6Z,9Z,12Z))

Source identifiers: BiGG PLDAGAT_PALM_HDE_GLNA_PC_8_c
MetaNetX MNXR161987
